Pathway: malonyl-CoA biosynthesis
Organism: Chloroflexus aggregans (strain MD-66 / DSM 9485)

Class: Lipid metabolism

Sub-pathway: malonyl-CoA from acetyl-CoA
Step 1 of 1: Acetyl-coenzyme A carboxylase carboxyl transferase subunit beta, gene accD (Cagg_2380), UniProt B8G381, EC 2.1.3.15
  N(6)-carboxybiotinyl-L-lysyl-[protein] + acetyl-CoA = N(6)-biotinyl-L-lysyl-[protein] + malonyl-CoA [RHEA:54728]
  Cofactors: Zn(2+)
  Location: Cytoplasm
  Function: Component of the acetyl coenzyme A carboxylase (ACC) complex. Biotin carboxylase (BC) catalyzes the carboxylation of biotin on its carrier protein (BCCP) and then the CO(2) group is transferred by the transcarboxylase to acetyl-CoA to form malonyl-CoA.
  Evidence for the pathway: by sequence model
